hsa-miR-299-3p
Homo sapiens, DIANA-TarBase

Experimentally supported targets (47):
ADNP, ANKRD17, ANPEP, ARCN1, ASB1, ATN1, ATP9A, BABAM2, BCAT1, CTSB, DCN, DSTN, DUSP10, E2F3, ECD, EMP1, EMP2, ENTPD7, EPAS1, FAF2, FLNA, GREM1, HNRNPF, HUWE1, ICAM1,
IER2, IPO9, MMP2, NCOA3, NFAT5, NNT, NRP1, PITPNB, PRKDC, PRRC2B, RIC1, RRM1, SERTAD2, SFPQ, SLC38A2, STRN4, TAOK1, UBQLN1, VGLL3, WDR1, YARS1, ZNFX1
